Organism: Pseudomonas aeruginosa PAO1
Location: Periplasmic
General function: metal ion transport, cell adhesion
Specific function: metal ion binding

Protein: probable adhesion protein (PA2407)